MNXR167620: reaction in the MetaNetX namespace

Reaction: (3R)-hydroxy-(21Z,24Z,27Z,30Z)-hexatriacontatetraenoyl-CoA + NADP(+) = 3-oxo-(21Z,24Z,27Z,30Z)-hexatriacontatetraenoyl-CoA + H(+) + NADPH
Mass and charge balanced.

The same reaction in each source database:
- Rhea 39407: 3-oxo-(21Z,24Z,27Z,30Z)-hexatriacontatetraenoyl-CoA + NADPH + H(+) = (3R)-hydroxy-(21Z,24Z,27Z,30Z)-hexatriacontatetraenoyl-CoA + NADP(+)
